Chorismate synthase (gene AROC, UniProt A1ADH8, HMDBP12854); also called CS, 5-enolpyruvylshikimate-3-phosphate phospholyase

Organism: Escherichia coli APEC O1
EC: 4.2.3.5
Specific function: Catalyzes the anti-1,4-elimination of the C-3 phosphate and the C-6 proR hydrogen from 5-enolpyruvylshikimate-3-phosphate (EPSP) to yield chorismate, which is the branch point compound that serves as the starting substrate for the three terminal pathways of aromatic amino acid biosynthesis. This reaction introduces a second double bond into the aromatic ring system.
Domains: Chorismate_synt (PF01264)

Pathways
Biosynthesis of amino acids (map01230); Biosynthesis of secondary metabolites (map01110); chorismate biosynthesis; Phenylalanine, tyrosine and tryptophan biosynthesis (map00400)

Associated metabolites
D-Erythrose

Gene Ontology
Biological process: cellular amino acid biosynthetic process; aromatic amino acid family biosynthetic process; chorismate biosynthetic process
Molecular function: chorismate synthase activity

References
PMID 17293413